Organism: Homo sapiens
Source: HGNC, mainclass

Members (14):
1. BTN1A1, BTN2A1, BTN2A2, BTN2A3P, BTN3A1, BTN3A2, BTN3A3, BTNL10P, BTNL2, BTNL3, BTNL8, BTNL9, ERMAP, MOG

Category: Butyrophilins